DNA repair map: MMR
Atlas of Cancer Signalling Network. Organism: Homo sapiens.

MMR is responsible for correction of replication errors as erroneous insertion, deletion and mis-incorporation of nucleotides that can arise during DNA replication and recombination that escape the proofreading activity of a DNA polymerase. The process is initiated by MutSalpha and MutLalpha. MutS homologs first recognize the error in DNA. One of these dimers (MSH2/MSH6) is called MutSalpha and the second (MSH2/MSH3) is called MutSbeta. The first heterodimer preferentially recognizes single base mismatches and small insertion/deletion loops (1-2 bases). The second heterodimer primarily recognizes larger loops (2-10 bases). Then physically interact with MutL, which next activates other proteins that remove the error-bearing DNA strand and synthesize the new one. Mutations in the genes coding human MutS and MutL homologs have been linked with the Lynch syndrome, with high risk of cancer. PMID:22258607 PMID:22918414 PMID: 20478261 PMID:22976800 PMID:22475811 PMID:22237395 ======== References ========

Steps:
- Mismatched_nucleotide gene [Nucleus] => MMR_DNA_st2 gene [Nucleus] (catalysed by MLH1:MBD4 [Nucleus], hMutS (hMutS) [Nucleus], hMutL (hMutL) [Nucleus], MAX:MYC [Nucleus]; BER and MMR interaction and G2/M arrest in responce to o6-meG formation: cMyc physically stimulates MSH2 and MLH1 and activates MMR:; PMID 14614141, 15814658, 12584560)
- MMR_DNA_st2 gene [Nucleus] => MMR_DNA_st3 gene [Nucleus] (catalysed by RFC:PCNA:EXO1 {active}:RPA3:RPA2:RPA1:hMutL:hMutS [Nucleus])
- MMR_DNA_st3 gene [Nucleus] => MMR_DNA_st4 gene [Nucleus] (catalysed by POLD {active}:RPA3:RPA2 {phosphorylated}:RPA1 [Nucleus])
- MMR_DNA_st4 gene [Nucleus] => MMR_DNA_st5 gene [Nucleus] (catalysed by LIG1 [Nucleus])
- ATM [Nucleus] => ATM {phosphorylated at S1981, phosphorylated at S367, phosphorylated at S1893, active} [Nucleus] (stimulated by MLH1:PMS2 [Nucleus], MSH2 {phosphorylated}:MSH6 {phosphorylated} [Nucleus]; catalysed by ATM [Nucleus]; Auto-phosphorylation of ATM in response to DNA DSB: Amplification of ATM auto-phosphorylation by the complex ATM:MRNcomplex:H2AX:MDC1CDK5 phosphorylates and activates ATM; PMID 16332722, 17303408, 12556884, 16858402, 19151707)
- ATR [Nucleus] => ATR {phosphorylated, active} [Nucleus] (stimulated by MLH1:PMS2 [Nucleus], MSH2 {phosphorylated}:MSH6 {phosphorylated} [Nucleus]; ATR binds stalled fork and phosphorylates CHK1 that activates checkpoint, stops cell cycle; PMID 16332722, 15136767)
- RPA2 [Nucleus] => RPA2 {phosphorylated} [Nucleus] (catalysed by ATM {phosphorylated at S1981, phosphorylated at S367, phosphorylated at S1893, active} [Nucleus], ATR {phosphorylated, active} [Nucleus], DNA-PK [Nucleus]; PMID 16731533)
- EXO1 [Nucleus] => EXO1 {phosphorylated at S692, phosphorylated at S372, phosphorylated at S567, phosphorylated at S587} [Nucleus] (catalysed by ATR {phosphorylated, active} [Nucleus], CHEK2 {phosphorylated, active} [Nucleus], ATM {phosphorylated at S1981, phosphorylated at S367, phosphorylated at S1893, active} [Nucleus]; modulated by TP53BP1 [Nucleus]; For inactivation of EXO1 by 53BP1-mediated phosphorylation: ATM and ATR phosphorylate EXO1 and lead to EXO1 ubiquitination and degradation:; PMID 18756267, 15867354, 18048416, 11438669, 20019063)
- RPA1 [Nucleus] + RPA2 {phosphorylated} [Nucleus] + RPA3 [Nucleus] => RPA2 {phosphorylated}:RPA1:RPA3 [Nucleus] (association)
- POLD [Nucleus] + RPA2 {phosphorylated}:RPA1:RPA3 [Nucleus] => POLD {active}:RPA3:RPA2 {phosphorylated}:RPA1 [Nucleus] (association; PMID 16731533)
- MLH1 [Nucleus] + MBD4 [Nucleus] => MLH1:MBD4 [Nucleus] (association; requires Mismatched_nucleotide gene [Nucleus])
- hMutS (hMutS) [Nucleus] + hMutL (hMutL) [Nucleus] + EXO1 [Nucleus] + RPA2:RPA1:RPA3 [Nucleus] + PCNA [Nucleus] + RFC [Nucleus] => RFC:PCNA:EXO1 {active}:RPA3:RPA2:RPA1:hMutL:hMutS [Nucleus] (association)
- Intact_DNA gene [Nucleus] => Mismatched_nucleotide gene [Nucleus] (catalysed by Replication error [Nucleus], Alkylating agents [Nucleus]; PMID 22237395)
- MSH6 [Nucleus] => MSH6 {phosphorylated} [Nucleus] (catalysed by PKC {phosphorylated} [Nucleus], CK2 {phosphorylated} [Nucleus]; PMID 11972333)
- MSH2 {phosphorylated} [Nucleus] + MSH6 {phosphorylated} [Nucleus] => MSH2 {phosphorylated}:MSH6 {phosphorylated} [Nucleus] (association)
- MSH2 {phosphorylated}:MSH6 {phosphorylated} [Nucleus] => hMutS (hMutS) [Nucleus] (several steps; reactionType:is.a)
- MSH2 [Nucleus] => MSH2 {phosphorylated} [Nucleus] (catalysed by CK2 {phosphorylated} [Nucleus], PKC {phosphorylated} [Nucleus]; PMID 11972333)
- MSH2 [Nucleus] + MSH3 [Nucleus] => MSH3:MSH2 [Nucleus] (association)
- MSH3:MSH2 [Nucleus] => hMutS (hMutS) [Nucleus] (several steps; reactionType:is.a)
- MLH1 [Nucleus] + PMS2 [Nucleus] => MLH1:PMS2 [Nucleus] (association)
- MLH1:PMS2 [Nucleus] => hMutL (hMutL) [Nucleus] (several steps; reactionType:is.a)
- MLH3 [Nucleus] + MLH1 [Nucleus] => MLH1:MLH3 [Nucleus] (association)
- MLH1:MLH3 [Nucleus] => hMutL (hMutL) [Nucleus] (several steps; reactionType:is.a)
- PMS1 [Nucleus] + MLH1 [Nucleus] => MLH1:PMS1 [Nucleus] (association)
- MLH1:PMS1 [Nucleus] => hMutL (hMutL) [Nucleus] (several steps; reactionType:is.a)
- PCNA {ubiquitinated at K164} [Nucleus] => PCNA {ubiquitinated at K164, ubiquitinated} [Nucleus] (catalysed by MMS2*/RAD5/UBC13 (UBE2N:UBC12:RAD5) [Nucleus])
- PCNA [Nucleus] => PCNA {ubiquitinated at K164} [Nucleus] (catalysed by RAD18:RAD6 [Nucleus]; Ubiquitination of PCNA by RAD6-RAD18 increases affinity of PCNA to POLH and makes switch from PCNA-POLD to PCNA-POLH and stops translation and initiates TLS pathway; PMID 18157158, 15280666, 18498753)
- PCNA {ubiquitinated at K164} [Nucleus] => PCNA [Nucleus] (catalysed by UAF1:USP1 {phosphorylated} [Nucleus]; De-ubiquitination of PCNA serves a negative loop for inactivation of TLS; PMID 16531995)
- RPA1 [Nucleus] + RPA2 [Nucleus] + RPA3 [Nucleus] => RPA2:RPA1:RPA3 [Nucleus] (association)

Genes: RFC1, RFC2, RFC3, RFC4, RFC5, PCNA, EXO1, POLD1, POLD2, POLD3, POLD4, MLH1, MLH3, PMS1, MSH3, MSH2, PMS2, MSH6, RPA2, MBD4, RPA1, RPA3, RAD18, UBE2A, UBE2B, UBE2N, UBE2V2, WDR48, MAX, SHPRH, USP1, MYC, CHEK2, TP53BP1, PRKDC, PRKCA, PRKCB, PRKCE, PRKCG, PRKCZ, PRKCD, PRKCH, PRKCQ, PRKCI, ATR, ATM, LIG1, CSNK2A1, CSNK2A2, CSNK2B, CSNK2A3

Small molecules and drugs: Alkylating agents*

Outcomes and processes: Replication error